Mfsd4: innate immunity interactions
Curated in InnateDB. Organism: Mus musculus.

- Tal1 interacts with Mfsd4 (physical association; Mfsd4 dna). chromatin immunoprecipitation assay, hematopoietic progenitor cell, hematopoietic cell line, PMID 19346495